Exodeoxyribonuclease I (sbcB, UniProt Q2A0L1)

Organism: Escherichia coli K-12 MG1655
General function: DNA repair

Gene Ontology
Function: DNA repair; exodeoxyribonuclease I activity; nucleic acid binding